eutA, reactivating factor for ethanolamine ammonia lyase (Escherichia coli K-12)

Lipid-related gene in the LIPID MAPS Proteome Database (LMP007705). Gene ID 946937. UniProt P76551.

Synonyms: ECK2446; JW2435; yffT
Summary: eutA has been primarily characterized in Salmonella. [More information is available at EcoGene: EG14181]. EutA is the reactivating factor for ethanolamine ammonia lyase. [More information is available at EcoCyc: G7281].